Organism: Homo sapiens

Steps (the source gives no order):

Step 1: EsxA binds ENO1
Inputs: ENO1 + EsxA
Outputs: EsxA:ENO1
Takes place in: cytosol
Mtb secreted 6 kDa early secretory antigenic target (EsxA) binds to human enolase-1 protein (ENO1) (Singh et al. 2015).
Where:
  EsxA:ENO1 = complex of ENO1, EsxA
References, PMID: 26250836

Step 2: EsxA binds PGK1
Inputs: PGK1 + EsxA
Outputs: EsxA:PGK1
Takes place in: cytosol
Mtb secreted 6 kDa early secretory antigenic target (EsxA) binds to human phosphoglycerate kinase-1 (PGK1) (Singh et al. 2015).
Where:
  EsxA:PGK1 = complex of PGK1, EsxA
References, PMID: 26250836

Members (2): ENO1, PGK1
Mycobacterium tuberculosis H37Rv genes: esxA

Pathway: Manipulation of host energy metabolism
Reactome R-HSA-9636667; GO: symbiont-mediated perturbation of host process (GO:0044003)

Parent pathway: Response of Mtb to phagocytosis

Mtb secretes proteins that enhance enzymatic activity of glucose metabolism in the phagocyte. The same proteins also appear to increase glucose uptake and to cause accumulation of DHAP, ultimately increasing the host cell's lipid production (Singh et al. 2015).
References, PMID: 26250836